A KEGG module

[Reaction steps]
1) L-2-Aminoadipate + L-Valine + L-Cysteine => delta-(L-2-Aminoadipyl)-L-cysteinyl-D-valine. L-2-Aminoadipate + L-Valine + L-Cysteine + 3 ATP + H2O <=> delta-(L-2-Aminoadipyl)-L-cysteinyl-D-valine + 3 AMP + 3 Diphosphate (R04870, EC 6.3.2.26); catalysed by N-(5-amino-5-carboxypentanoyl)-L-cysteinyl-D-valine synthase (PCBAB, K12743).
2) delta-(L-2-Aminoadipyl)-L-cysteinyl-D-valine => Isopenicillin N. delta-(L-2-Aminoadipyl)-L-cysteinyl-D-valine + Oxygen <=> Isopenicillin N + 2 H2O (R04872, EC 1.21.3.1); catalysed by isopenicillin-N synthase (PCBC, K04126).
3) Isopenicillin N => Penicillin. Isopenicillin N + Acyl-CoA + H2O <=> Penicillin + CoA + L-2-Aminoadipate (R06361, EC 2.3.1.164); catalysed by isopenicillin-N N-acyltransferase (PENDE, K10852).

[Required orthologs, block by block]
1) N-(5-amino-5-carboxypentanoyl)-L-cysteinyl-D-valine synthase (PCBAB, K12743)
2) isopenicillin-N synthase (PCBC, K04126)
3) isopenicillin-N N-acyltransferase (PENDE, K10852)

[Logical definition]
K12743 K04126 K10852

[Organisms with the complete set]
* 6 genomes: Fungi 6
* Including Aspergillus nidulans, Aspergillus oryzae, Aspergillus flavus, Aspergillus puulaauensis, Trichophyton benhamiae, Trichophyton verrucosum

This module is Penicillin biosynthesis, aminoadipate + cycteine + valine => penicillin.
KEGG module M00672
Class: Pathway modules > Biosynthesis of other secondary metabolites > Biosynthesis of beta-lactams

[Pathways]
* Penicillin and cephalosporin biosynthesis (map00311)
* Metabolic pathways (map01100)
* Biosynthesis of secondary metabolites (map01110)
